KAT8: innate immunity interactions
Curated in InnateDB. Organism: Homo sapiens.

Acetylation reaction involving KAT8 and KAT8 (acetylation reaction; KAT8 as enzyme, KAT8 as enzyme target). enzymatic study, PMID 21502975
HOXA9 interacts with KAT8 (physical association). chromatin immunoprecipitation assay, epithelial cell, cervical cancer cell line, PMID 21502975
KAT8 interacts with CREB1 (physical association; KAT8 dna). chromatin immunoprecipitation array, lymphocyte, chronic myeloid leukemia cell line, PMID 18160048
KAT8 interacts with LYL1 (physical association; KAT8 dna). chromatin immunoprecipitation array, lymphocyte, chronic myeloid leukemia cell line, PMID 18160048
KAT8 physically associates with KAT8 (physical association). affinity chromatography technology, PMID 15960975; pull down, epithelial cell, embryonic kidney cell line, PMID 21502975; affinity chromatography technology, PMID 21502975
SIRT1 interacts with KAT8 (physical association). pull down, epithelial cell, embryonic kidney cell line, PMID 21502975; affinity chromatography technology, PMID 22586264; affinity chromatography technology, PMID 21502975